Regulation of TNF-NFKB signaling pathway, OTULIN/TNFAIP3-mediated deubiquitination
KEGG network element N01546, Homo sapiens
Type: Reference

[Definition]
(OTULIN,TNFAIP3) -| (RIPK1,IKBKG)

[Steps]
1. (OTULIN,TNFAIP3) inhibits (RIPK1,IKBKG).

[Genes]
  OTULIN; OTU deubiquitinase with linear linkage specificity (GeneID 90268)
  TNFAIP3; TNF alpha induced protein 3 (GeneID 7128)
  RIPK1; receptor interacting serine/threonine kinase 1 (GeneID 8737)
  IKBKG; inhibitor of nuclear factor kappa B kinase regulatory subunit gamma (GeneID 8517)

[Network maps]
  TNF signaling (nt06516)

[References]
  Webster JD and Vucic D. The Balance of TNF Mediated Pathways Regulates Inflammatory Cell Death Signaling in Healthy and Diseased Tissues. Front Cell Dev Biol 8:365 (2020) doi:10.3389/fcell.2020.00365
  Aksentijevich I and Zhou Q. NF-kappaB Pathway in Autoinflammatory Diseases: Dysregulation of Protein Modifications by Ubiquitin Defines a New Category of Autoinflammatory Diseases. Front Immunol 8:399 (2017) doi:10.3389/fimmu.2017.00399
